Possible Homo sapiens genes, matched automatically to the figure's text: ERBB4, NRG1, NFATC3, BDNF, ARC, EGR3, SRF, NAB2

Caption: Model for a biological pathway regulating memory, synaptic plasticity and schizophrenia risk. Numerous schizophrenia-risk associated proteins act either upstream or downstream of immediate early genes EGR3 and ARC. Red labels indicate proteins encoded by genes that map to the 108 loci for schizophrenia risk. Both EGR3 and ARC are activated by environmental events, such as stress, via activity-dependent activation of NMDARs. The resulting influx of Ca++ triggers Calcineurin/(CN) nuclear factors of activated T-cell (NFAT) signaling which can induce EGR3 expression. EGR3 positively regulates, and maintains expression of, ARC. NGFI-A Binding Protein 2 (NAB2), which is a transcriptional target of EGR3 and EGR1, binds to EGR proteins (EGR1, 2 and 3) to co-regulate expression of target genes. This action includes feedback inhibition of EGR1 and EGR3, and NAB2 itself, a critical element of the temporal regulation of activity-dependent genes. Additional proteins that interact in the pathway include NRG1 which, via binding to ERBB receptors, maintains expression of EGR3 (in muscle spindles), and has been shown to activate NMDARs. BDNF, via binding to Trk-B receptors, regulates EGR3-mediated expression of NMDAR subunit NR1. EGR3, in turn, is required for activity-dependent expression of BDNF. SRF is a transcription factor required for memory formation and long-term depression (LTD), which regulates expression of EGR3 (and EGR1). Perturbations in any components of this biological pathway are expected to result in deficient induction of EGR3, and its target genes, in response to neuronal activity, including that triggered by stress. Insufficient activation of this pathway in response to stimuli may result in poor memory formation and contribute to cognitive deficits. Deficient activation of the pathway in response to stress may also result in insufficient neuroprotective processes and thereby contribute, over time, to the neuropathology that gives rise to schizophrenia (see Figure ). Note that many interactions represented are taken from literature on studies in immune system and have yet to be validated in the brain. The shared roles of these proteins in the immune system may contribute to association between schizophrenia and immune dysfunction. Abbreviations: NMDAR, N-methyl d-aspartate receptor; NFATC3, nuclear factor of activated T-cells; EGR1, 3, Early growth response 1, 3; ARC, Activity-regulated cytoskeleton-associated protein. Additional potential contributing proteins are indicated in gray include: SRF, serum response factor; BDNF, brain-derived neurotrophic factor; NRG1, neuregulin 1; ErbB4, ErbB2 receptor tyrosine kinase 4, Trk-B neurotrophic receptor tyrosine kinase 2. References: Yamagata et al. (); Senba and Ueyama (); Mittelstadt and Ashwell (); Rengarajan et al. (); Hao et al. (); Jacobson et al. (); Kumbrink et al. (, ); Li et al. (); Ramanan et al. (); Etkin et al. (); Lindecke et al. (); Bjarnadottir et al. (); Gallitano-Mendel et al. (, ); Gallitano (); Marrone et al. (); Herndon et al. (); Ramirez-Amaya et al. (); Schizophrenia Working Group of the Psychiatric Genomics Consortium (); Maple et al. (); Pouget et al. (); Meyers et al. (,); Ramanan (personal communication).
Paper: Immediate Early Genes Anchor a Biological Pathway of Proteins Required for Memory Formation, Long-Term Depression and Risk for Schizophrenia. Ketan K. Marballi, et al. Front Behav Neurosci. 2018;12:23. PMC5827560, F1
Pathway figure: A biological pathway regulating memory, synaptic plasticity and schizophrenia risk
